Puchalka2008 - Genome-scale metabolic network of Pseudomonas putida (iJP815) (BioModels MODEL1507180044): Reactions with no subsystem (part 2 of 5)
Organism: Pseudomonas putida
803 reactions and 658 genes.

148. (5-Glutamyl)-peptide:amino-acid 5-glutamyltransferase (IR02224)
   L-Glutamate + H+ + 3-Cyano-L-alanine => H2O + gamma-Glutamyl-beta-cyanoalanine  (cytosol)
   Genes: PP4659 or PP3535

149. membrane alanyl aminopeptidase (IR00556)
   H2O + Cys-Gly => Glycine + L-Cysteine  (cytosol)
   Genes: PP2017

150. glycine synthase (RR00772)
   NAD+ + Glycine + Tetrahydrofolate <=> NADH + CO2 + 5,10-Methylenetetrahydrofolate + NH4+  (cytosol)
   Genes: PP5194 or PP0986

151. 5,10-Methylenetetrahydrofolate:glycine hydroxymethyltransferase (RR00598)
   H2O + Glycine + 5,10-Methylenetetrahydrofolate <=> L-Serine + Tetrahydrofolate  (cytosol)
   Genes: PP0671 or PP0322

152. L-Serine hydro-lyase (adding indoleglycerol-phosphate) (RR01573)
   L-Serine + Indoleglycerol phosphate <=> H2O + L-Tryptophan + D-Glyceraldehyde 3-phosphate  (cytosol)
   Genes: PP0082 and PP0083

153. L-Tryptophan decarboxy-lyase (IR00388)
   L-Tryptophan => CO2 + Tryptamine  (cytosol)
   Genes: PP2552

154. Sedoheptulose-7-phosphate:D-glyceraldehyde-3-phosphateglycolaldehyde transferase (RR00689)
   D-Fructose 6-phosphate + D-Glyceraldehyde 3-phosphate <=> D-Xylulose 5-phosphate + D-Erythrose 4-phosphate  (cytosol)
   Genes: PP4965

155. Sedoheptulose-7-phosphate:D-glyceraldehyde-3-phosphateglycolaldehyde transferase (RR03769)
   D-Glyceraldehyde 3-phosphate + Sedoheptulose 7-phosphate <=> D-Ribose 5-phosphate + D-Xylulose 5-phosphate  (cytosol)
   Genes: PP4965

156. alpha-D-Ribose 1-phosphate 1,6-phosphomutase (RR03830)
   alpha-D-Ribose 1-phosphate <=> D-Ribose 5-phosphate  (cytosol)
   Genes: PP1777 or PP3578 or PP5288

157. D-Ribose-5-phosphate ketol-isomerase (RR00681)
   D-Ribose 5-phosphate <=> D-Ribulose 5-phosphate  (cytosol)
   Genes: PP5150

158. D-Arabinose-5-phosphate ketol-isomerase (RR03692)
   D-Arabinose 5-phosphate <=> D-Ribulose 5-phosphate  (cytosol)
   Genes: PP0957

159. D-Ribulose-5-phosphate 3-epimerase (RR03691)
   D-Ribulose 5-phosphate <=> D-Xylulose 5-phosphate  (cytosol)
   Genes: PP0415

160. 3,4 Dihydroxy-2-butanone-4-phosphate synthase (IR09375)
   D-Ribose 5-phosphate => Formate + H+ + 3,4-dihydroxy-2-butanone 4-phosphate  (cytosol)
   Genes: PP0530

161. Formaldehyde:formaldehyde oxidoreductase (RR00338)
   H2O + 2 Formaldehyde <=> Formate + H+ + Methanol  (cytosol)

162. Formate:NAD+ oxidoreductase (IR00275)
   NAD+ + Formate => NADH + CO2  (cytosol)
   Genes: (PP0490 and PP0491) or (PP2186 and PP2185 and PP2184 and PP2183)

163. GAR transformylase-T (IR08911)
   ATP + Formate + 5'-Phosphoribosylglycinamide => ADP + Orthophosphate + H+ + 5'-Phosphoribosyl-N-formylglycinamide  (cytosol)
   Genes: PP1457

164. 10-Formyltetrahydrofolate:5'-phosphoribosylglycinamideformyltransferase (RR02406)
   10-Formyltetrahydrofolate + 5'-Phosphoribosylglycinamide <=> H+ + Tetrahydrofolate + 5'-Phosphoribosyl-N-formylglycinamide  (cytosol)
   Genes: PP1664

165. 10-Formyltetrahydrofolate:5'-phosphoribosyl-5-amino-4-imidazolecarboxamide formyltransferase (RR02500)
   10-Formyltetrahydrofolate + 1-(5'-Phosphoribosyl)-5-amino-4-imidazolecarboxamide <=> Tetrahydrofolate + 1-(5'-Phosphoribosyl)-5-formamido-4-imidazolecarboxamide  (cytosol)
   Genes: PP4822

166. IMP 1,2-hydrolase (decyclizing) (R) (IR07961)
   1-(5'-Phosphoribosyl)-5-formamido-4-imidazolecarboxamide => H2O + IMP  (cytosol)
   Genes: PP4822

167. IMP:NAD+ oxidoreductase (IR03586)
   H2O + NAD+ + IMP => NADH + H+ + Xanthosine 5'-phosphate  (cytosol)
   Genes: PP1031

168. Xanthosine-5'-phosphate:L-glutamine amido-ligase (AMP-forming) (IR00781)
   H2O + ATP + L-Glutamine + Xanthosine 5'-phosphate => Pyrophosphate + AMP + L-Glutamate + 2 H+ + GMP  (cytosol)
   Genes: PP1032

169. ATP:(d)GMP phosphotransferase (RR00171)
   ATP + GMP <=> ADP + GDP  (cytosol)
   Genes: PP5296

170. Guanosine 5'-monophosphate phosphohydrolase (IR00777)
   H2O + GMP => Orthophosphate + Guanosine  (cytosol)
   Genes: PP1414 or PP1620 or PP2531

171. Guanosine ribohydrolase (IR00917)
   H2O + Guanosine => D-Ribose + Guanine  (cytosol)
   Genes: PP2460

172. ATP:D-ribose 5-phosphotransferase (IR00676)
   ATP + D-Ribose => ADP + H+ + D-Ribose 5-phosphate  (cytosol)
   Genes: PP2458

173. Guanine aminohydrolase (IR00916)
   H2O + H+ + Guanine => Xanthine + NH4+  (cytosol)
   Genes: PP4281

174. Xanthosine 5'-phosphate phosphohydrolase (IR01570)
   H2O + Xanthosine 5'-phosphate => Orthophosphate + Xanthosine  (cytosol)
   Genes: PP1414 or PP1620 or PP2531

175. Xanthosine ribohydrolase (IR01181)
   H2O + Xanthosine => D-Ribose + Xanthine  (cytosol)
   Genes: PP2460

176. Inosine 5'-monophosphate phosphohydrolase (IR03583)
   H2O + IMP => Orthophosphate + Inosine  (cytosol)
   Genes: PP1414 or PP1620 or PP2531

177. IMP:L-aspartate ligase (GDP-forming) (IR03590)
   GTP + L-Aspartate + IMP => Orthophosphate + GDP + 2 H+ + N6-(1,2-Dicarboxyethyl)-AMP  (cytosol)
   Genes: PP4889

178. N6-(1,2-Dicarboxyethyl)AMP AMP-lyase (RR00704)
   N6-(1,2-Dicarboxyethyl)-AMP <=> AMP + Fumarate  (cytosol)
   Genes: PP4016

179. 1-(5'-Phosphoribosyl)-5-amino-4-(N-succinocarboxamide)-imidazoleAMP-lyase (RR02499)
   1-(5'-Phosphoribosyl)-5-amino-4-(N-succinocarboxamide)-imidazole <=> Fumarate + 1-(5'-Phosphoribosyl)-5-amino-4-imidazolecarboxamide  (cytosol)
   Genes: PP4016

180. (S)-Malate hydro-lyase (RR00703)
   (S)-Malate <=> H2O + Fumarate  (cytosol)
   Genes: PP1755 or PP0897 or PP0944

181. Succinate:(acceptor) oxidoreductase (RR00219)
   FAD + Succinate <=> Fumarate + FADH2  (cytosol)
   Genes: PP4190 and PP4191 and PP4192 and PP4193

182. 5'-Phosphoribosylformylglycinamide:L-glutamine amido-ligase(ADP-forming) (IR04010)
   H2O + ATP + L-Glutamine + 5'-Phosphoribosyl-N-formylglycinamide => ADP + Orthophosphate + L-Glutamate + H+ + 2-(Formamido)-N1-(5'-phosphoribosyl)acetamidine  (cytosol)
   Genes: PP1037

183. 2-(Formamido)-N1-(5-phosphoribosyl)acetamidine cyclo-ligase(ADP-forming) (IR02345)
   ATP + 2-(Formamido)-N1-(5'-phosphoribosyl)acetamidine => ADP + Orthophosphate + 2 H+ + Aminoimidazole ribotide  (cytosol)
   Genes: PP1665

184. 1-(5-Phospho-D-ribosyl)-5-amino-4-imidazolecarboxylate carboxy-lyase (RR02346)
   H+ + 1-(5-Phospho-D-ribosyl)-5-amino-4-imidazolecarboxylate <=> CO2 + Aminoimidazole ribotide  (cytosol)
   Genes: PP5335 and PP5336

185. 4-amino-5-hydroxymethyl-2-methylpyrimidine synthetase (IR09380)
   2 H2O + 2 Aminoimidazole ribotide => Oxygen + 2 Orthophosphate + 2 Glycolaldehyde + 2 4-Amino-5-hydroxymethyl-2-methylpyrimidine  (cytosol)
   Genes: PP4922

186. Glycolaldehyde:NAD+ oxidoreductase (RR00823)
   H2O + NAD+ + Glycolaldehyde <=> NADH + 2 H+ + Glycolate  (cytosol)

187. Glycolate:NAD+ oxidoreductase (RR00417)
   NAD+ + Glycolate <=> NADH + Glyoxylate + H+  (cytosol)
   Genes: PP0762

188. D-4-Hydroxy-2-oxoglutarate glyoxylate-lyase (RR00237)
   D-4-Hydroxy-2-oxoglutarate <=> Pyruvate + Glyoxylate + 2 H+  (cytosol)
   Genes: PP5346 or PP1505 or PP1024

189. (R)-Lactate:NAD+ oxidoreductase (RR00405)
   NAD+ + (R)-Lactate <=> NADH + Pyruvate + H+  (cytosol)
   Genes: PP1649

190. 2-dehydro-3-deoxy-D-gluconate-6-phosphateD-glyceraldehyde-3-phosphate-lyase (RR03001)
   2-Dehydro-3-deoxy-6-phospho-D-gluconate <=> Pyruvate + D-Glyceraldehyde 3-phosphate  (cytosol)
   Genes: PP1024

191. L-Aspartate-4-semialdehyde hydro-lyase (adding pyruvate andcyclizing) (IR03823)
   Pyruvate + L-Aspartate 4-semialdehyde => 2 H2O + H+ + 2,3-Dihydrodipicolinate  (cytosol)
   Genes: PP1257 or PP2036 or PP1237

192. 2,3,4,5-Tetrahydrodipicolinate:NADP+ oxidoreductase (R) (IR06714)
   NADPH + H+ + 2,3-Dihydrodipicolinate => NADP+ + 2,3,4,5-Tetrahydrodipicolinate  (cytosol)
   Genes: PP4725

193. Succinyl-CoA:2,3,4,5-tetrahydropyridine-2-carboxylateN-succinyltransferase (IR02434)
   H2O + Succinyl-CoA + 2,3,4,5-Tetrahydrodipicolinate => CoA + N-Succinyl-2-L-amino-6-oxoheptanedioate  (cytosol)
   Genes: PP1530

194. Pyruvate:NAD+ 2-oxidoreductase (CoA-acetylating) (IR03527)
   NAD+ + CoA + Pyruvate => NADH + CO2 + Acetyl-CoA  (cytosol)
   Genes: PP4403 or PP4187 or PP5366 or (PP0554 and PP0339 and PP0555) or PP0338 or PP4404 or PP0553

195. Homoserine O-acetyltransferase (RR00989)
   Acetyl-CoA + L-Homoserine <=> CoA + O-Acetyl-L-homoserine  (cytosol)
   Genes: PP5097

196. O-Acetyl-L-homoserine succinate-lyase (adding cysteine) (IR01831)
   L-Cysteine + O-Acetyl-L-homoserine => Acetate + H+ + L-Cystathionine  (cytosol)
   Genes: PP0659

197. O-Acetyl-L-homoserine acetate-lyase (adding methanethiol) (IR03622)
   Hydrogen sulfide + O-Acetyl-L-homoserine => Acetate + H+ + L-Homocysteine  (cytosol)
   Genes: PP0659 or PP2528

198. 5-Methyltetrahydrofolate:L-homocysteine S-methyltransferase (IR00599)
   L-Homocysteine + 5-Methyltetrahydrofolate => L-Methionine + Tetrahydrofolate  (cytosol)
   Genes: PP2375

199. Acetyl-CoA:dihydrolipoamide S-acetyltransferase (RR01487)
   Acetyl-CoA + Dihydrolipoamide <=> CoA + S-Acetyldihydrolipoamide  (cytosol)
   Genes: PP4403 or PP0338 or PP0553

200. Lauroyl-CoA:acetyl-CoA C-acyltransferase (RR09715)
   Acetyl-CoA + Lauroyl-CoA <=> CoA + 3-Oxotetradecanoyl-CoA  (cytosol)
   Genes: PP3280 or PP2137 or PP0582

201. (S)-3-Hydroxytetradecanoyl-CoA:NAD+ oxidoreductase (RR09712)
   NAD+ + (S)-3-Hydroxytetradecanoyl-CoA <=> NADH + H+ + 3-Oxotetradecanoyl-CoA  (cytosol)
   Genes: PP2136 or PP2047 or PP0302 or PP2214

202. Acetyl-CoA:acetyl-CoA C-acetyltransferase (RR03551)
   2 Acetyl-CoA <=> CoA + Acetoacetyl-CoA  (cytosol)
   Genes: PP4636 or PP2051 or PP3754 or PP2215

203. Decanoyl-CoA:acetyl-CoA C-acyltransferase (RR04088)
   Acetyl-CoA + Decanoyl-CoA <=> CoA + 3-Oxododecanoyl-CoA  (cytosol)
   Genes: PP3280 or PP2137 or PP0582

204. (S)-3-Hydroxydodecanoyl-CoA:NAD+ oxidoreductase (RR04087)
   NAD+ + (S)-3-Hydroxydodecanoyl-CoA <=> NADH + H+ + 3-Oxododecanoyl-CoA  (cytosol)
   Genes: PP2136 or PP2047 or PP0302 or PP2214

205. Octanoyl-CoA:acetyl-CoA C-acyltransferase (RR02157)
   Acetyl-CoA + Octanoyl-CoA <=> CoA + 3-Oxodecanoyl-CoA  (cytosol)
   Genes: PP3280 or PP2137 or PP0582

206. (S)-Hydroxydecanoyl-CoA:NAD+ oxidoreductase (RR04089)
   NAD+ + (S)-Hydroxydecanoyl-CoA <=> NADH + H+ + 3-Oxodecanoyl-CoA  (cytosol)
   Genes: PP2136 or PP2047 or PP0302 or PP2214

207. Citrate oxaloacetate-lyase ((pro-3S)-CH2COO- -< acetyl-CoA) (R) (IR04564)
   H2O + Acetyl-CoA + Oxaloacetate => CoA + H+ + Citrate  (cytosol)
   Genes: PP4194

208. Citrate hydro-lyase (RR00818)
   3 H+ + Citrate <=> H2O + cis-Aconitate  (cytosol)
   Genes: PP2336 or PP2339 or PP2112

209. Isocitrate hydro-lyase (RR01071)
   3 H+ + Isocitrate <=> H2O + cis-Aconitate  (cytosol)
   Genes: PP2336 or PP2339 or PP2112

210. L-Serine + Acetyl-CoA >=< O-Acetyl-L-serine + CoA (IR00325)
   Acetyl-CoA + L-Serine => CoA + O-Acetyl-L-serine  (cytosol)
   Genes: PP0228 or PP0840

211. O3-Acetyl-L-serine acetate-lyase (adding hydrogen sulfide) (IR02087)
   O-Acetyl-L-serine + Selenide => Acetate + Selenocysteine  (cytosol)
   Genes: PP4571 or PP1654

212. O3-Acetyl-L-serine acetate-lyase (adding hydrogen sulfide) (IR00555)
   Hydrogen sulfide + O-Acetyl-L-serine => Acetate + H+ + L-Cysteine  (cytosol)
   Genes: PP4571 or PP1654

213. L-Cystathionine Lysteine-lyase (deaminating) (R) (IR05024)
   L-Cysteine + 2-Oxobutanoate + NH4+ => H2O + L-Cystathionine  (cytosol)
   Genes: PP4594

214. (R)-4'-Phosphopantothenate:L-cysteine ligase (IR02361)
   ATP + L-Cysteine + D-4'-Phosphopantothenate => ADP + Orthophosphate + H+ + (R)-4'-Phosphopantothenoyl-L-cysteine  (cytosol)
   Genes: PP5285

215. N-[(R)-4'-Phosphopantothenoyl]-L-cysteine carboxy-lyase (IR01869)
   H+ + (R)-4'-Phosphopantothenoyl-L-cysteine => CO2 + Pantetheine 4'-phosphate  (cytosol)
   Genes: PP5285

216. ATP:pantetheine-4'-phosphate adenylyltransferase (RR03894)
   ATP + H+ + Pantetheine 4'-phosphate <=> Pyrophosphate + Dephospho-CoA  (cytosol)
   Genes: PP5123

217. ATP:dephospho-CoA 3'-phosphotransferase (IR00094)
   ATP + Dephospho-CoA => ADP + CoA + H+  (cytosol)
   Genes: PP0631

218. O-Succinyl-L-homoserine succinate-lyase (adding cysteine) (IR01862)
   L-Cysteine + O-Succinyl-L-homoserine => Succinate + H+ + L-Cystathionine  (cytosol)
   Genes: PP0659

219. Succinate:CoA ligase (ADP-forming) (RR00216)
   ATP + CoA + Succinate <=> ADP + Orthophosphate + Succinyl-CoA  (cytosol)
   Genes: PP4185 and PP4186

220. Succinyl-CoA:dihydrolipoamide S-succinyltransferase (RR01488)
   Succinyl-CoA + Dihydrolipoamide <=> CoA + S-Succinyldihydrolipoamide  (cytosol)
   Genes: PP4188

221. Succinyl-CoA:3-oxoadipate CoA-transferase (IR01725)
   Succinyl-CoA + 3-Oxoadipate => Succinate + 3-Oxoadipyl-CoA  (cytosol)
   Genes: PP3951 and PP3952

222. O-Succinyl-L-homoserine succinate-lyase (adding cysteine) (RR00645)
   H2O + O-Succinyl-L-homoserine <=> Succinate + H+ + 2-Oxobutanoate + NH4+  (cytosol)
   Genes: PP0659

223. 1-Aminocyclopropane-1-carboxylate endolyase (deaminating) (RR00643)
   H2O + 1-Aminocyclopropane-1-carboxylate <=> 2-Oxobutanoate + NH4+  (cytosol)
   Genes: PP2009

224. (S)-2-Aceto-2-hydroxybutanoate pyruvate-lyase (carboxylating) (IR04056)
   2-Oxobutanoate + 2-(alpha-Hydroxyethyl)thiamine diphosphate => Thiamin diphosphate + (S)-2-Aceto-2-hydroxybutanoate  (cytosol)
   Genes: (PP4679 and PP4680) or PP1157 or PP3365 or PP1394

225. 2-(alpha-Hydroxyethyl)thiamine diphosphate pyruvate-lyase(carboxylating) (R) (IR04387)
   Pyruvate + Thiamin diphosphate + H+ => CO2 + 2-(alpha-Hydroxyethyl)thiamine diphosphate  (cytosol)
   Genes: (PP4679 and PP4680) or PP1157 or PP3365 or (PP0554 and PP0339 and PP0555) or PP1394

226. 2-(alpha-Hydroxyethyl)thiamine diphosphate:lipoamide2-oxidoreductase(decarboxylating and acceptor-acetylating) (IR01870)
   Lipoamide + 2-(alpha-Hydroxyethyl)thiamine diphosphate => Thiamin diphosphate + S-Acetyldihydrolipoamide  (cytosol)
   Genes: PP0554 and PP0339 and PP0555 Closed in the default model.

227. 2-Oxoglutarate:Thiamin diphosphate 2-oxidoreductase(decarboxylatingand acceptor-succinylating) (IR00344)
   2-Oxoglutarate + Thiamin diphosphate + H+ => CO2 + 3-Carboxy-1-hydroxypropyl-ThPP  (cytosol)
   Genes: PP4189

228. 3-Carboxy-1-hydroxypropyl-ThPP:lipoamde2-oxidoreductase(decarboxylating and acceptor-succinylating) (IR01905)
   Lipoamide + 3-Carboxy-1-hydroxypropyl-ThPP => Thiamin diphosphate + S-Succinyldihydrolipoamide  (cytosol)
   Genes: PP4189

229. (S)-2-Acetolactate pyruvate-lyase (carboxylating) (R) (IR08432)
   Pyruvate + 2-(alpha-Hydroxyethyl)thiamine diphosphate => Thiamin diphosphate + (S)-2-Acetolactate  (cytosol)
   Genes: (PP4679 and PP4680) or PP1157 or PP3365 or PP1394

230. (S)-2-Acetolactate methylmutase (RR04185)
   H+ + (S)-2-Acetolactate <=> (R)-3-Hydroxy-3-methyl-2-oxobutanoate  (cytosol)
   Genes: PP4678

231. (R)-2,3-Dihydroxy-3-methylbutanoate:NADP+ oxidoreductase(isomerizing) (RR02474)
   NADP+ + (R)-2,3-Dihydroxy-3-methylbutanoate <=> NADPH + (R)-3-Hydroxy-3-methyl-2-oxobutanoate  (cytosol)
   Genes: PP4678

232. ketol-acid reductoisomerase (2-Aceto-2-hydroxybutanoate) (IR08920)
   NADPH + H+ + (S)-2-Aceto-2-hydroxybutanoate => NADP+ + (R)-2,3-Dihydroxy-3-methylpentanoate  (cytosol)
   Genes: PP4678

233. Dihydroxy-acid dehydratase (2,3-dihydroxy-3-methylpentanoate) (IR08894)
   (R)-2,3-Dihydroxy-3-methylpentanoate => H2O + (S)-3-Methyl-2-oxopentanoate  (cytosol)
   Genes: PP5128

234. 3-Methyl-2-oxopentanoate:NAD+ oxidoreductase(CoA-mehtylpropanoylating) (IR01797)
   NAD+ + CoA + (S)-3-Methyl-2-oxopentanoate => NADH + CO2 + 2-Methylbutanoyl-CoA  (cytosol)
   Genes: PP4404 and PP4401 and PP4402 and PP4403

235. 2-Methylbutanoyl-CoA:(acceptor) 2,3-oxidoreductase (IR01798)
   FAD + 2-Methylbutanoyl-CoA => FADH2 + 2-Methylbut-2-enoyl-CoA  (cytosol)
   Genes: PP2437 or PP2793

236. (2S,3S)-3-Hydroxy-2-methylbutanoyl-CoA hydro-liase (R) (IR06719)
   H2O + 2-Methylbut-2-enoyl-CoA => (2S,3S)-3-Hydroxy-2-methylbutanoyl-CoA  (cytosol)
   Genes: PP2136 or PP3283 or PP3491 or PP2217 or PP4066 or PP1412 or PP1845 or PP4030

237. (2S,3S)-3-Hydroxy-2-methylbutanoyl-CoA:NAD+ oxidoreductase (RR02341)
   NAD+ + (2S,3S)-3-Hydroxy-2-methylbutanoyl-CoA <=> NADH + H+ + 2-Methylacetoacetyl-CoA  (cytosol)
   Genes: PP2136 or PP2047 or PP0302 or PP2214

238. Propanoyl-CoA:acetyl-CoA C-acyltransferase (R) (IR04959)
   CoA + 2-Methylacetoacetyl-CoA => Acetyl-CoA + Propanoyl-CoA  (cytosol)
   Genes: PP3280 or PP2137 or PP0582

239. Acetyl-CoA:D-glucosamine-1-phosphate N-acetyltransferase (IR02782)
   Acetyl-CoA + D-Glucosamine 1-phosphate => CoA + H+ + N-Acetyl-D-glucosamine 1-phosphate  (cytosol)
   Genes: PP5411

240. UTP:N-acetyl-alpha-D-glucosamine-1-phosphate uridylyltransferase (IR00224)
   UTP + H+ + N-Acetyl-D-glucosamine 1-phosphate => Pyrophosphate + UDP-N-acetyl-D-glucosamine  (cytosol)
   Genes: PP5411

241. Phosphoenolpyruvate:UDP-N-acetyl-D-glucosamine1-carboxyvinyl-transferase (RR00364)
   UDP-N-acetyl-D-glucosamine + Phosphoenolpyruvate <=> Orthophosphate + UDP-N-acetyl-3-(1-carboxyvinyl)-D-glucosamine  (cytosol)
   Genes: PP0964

242. UDP-N-acetylmuramate:NADP+ oxidoreductase (R) (IR06190)
   NADPH + H+ + UDP-N-acetyl-3-(1-carboxyvinyl)-D-glucosamine => NADP+ + UDP-N-acetylmuramate  (cytosol)
   Genes: PP1904

243. UDP-N-acetylmuramate:L-alanine ligase (ADP-forming) (IR01814)
   ATP + L-Alanine + UDP-N-acetylmuramate => ADP + Orthophosphate + H+ + UDP-N-acetylmuramoyl-L-alanine  (cytosol)
   Genes: PP1338

244. UDP-N-acetyl-D-glucosamine 2-epimerase (RR03555)
   UDP-N-acetyl-D-glucosamine <=> UDP-N-acetyl-D-mannosamine  (cytosol)
   Genes: PP1811

245. MurAc(oyl-L-Ala-D-gamma-Glu-L-Lys-D-Ala-D-Ala)-diphospho-undecaprenol + UDP-N-acetyl-D-glucosamine >=< Undecaprenyl-diphospho-N-acetylmuramoyl-(N-acetylglucosamine)-L-alanyl-gamma-D-glutamyl-L-lysyl-D-alanyl-D-alanine + UDP (RR03047)
   UDP-N-acetyl-D-glucosamine + MurAc(oyl-L-Ala-D-gamma-Glu-L-Lys-D-Ala-D-Ala)-diphospho-undecaprenol <=> UDP + H+ + Undecaprenyl-diphospho-N-acetylmuramoyl-(N-acetylglucosamine)-L-alanyl-gamma-D-glutamyl-L-lysyl-D-alanyl-D-alanine  (cytosol)
   Genes: PP1337

246. Undecaprenyl-diphospho-N-acetylmuramoyl-(N-acetylglucosamine)-L-alanyl-gamma-D-glutamyl-L-lysyl-D-alanyl-D-alanine (IR02615)
   ATP + NH4+ + Undecaprenyl-diphospho-N-acetylmuramoyl-(N-acetylglucosamine)-L-alanyl-gamma-D-glutamyl-L-lysyl-D-alanyl-D-alanine => ADP + Orthophosphate + 2 H+ + Undecaprenyl-diphospho-N-acetylmuramoyl-(N-acetylglucosamine)-L-alanyl-D-isoglutaminyl-L-lysyl-D-alanyl-D-alanine  (cytosol)
   Genes: PP5184 or PP5046 or PP5183 or PP5299 or PP4547 or PP3148

247. UDP-N-acetyl-D-glucosamine 2-epimerase (RR00223)
   H2O + UDP-N-acetyl-D-glucosamine <=> UDP + H+ + N-Acetyl-D-mannosamine  (cytosol)
   Genes: PP1811

248. Undecaprenyl-diphospho-N-acetylmuramoyl-L-alanyl-D-glutamyl-meso-2,6-diaminopimeloyl-D-alanyl-D-alanine +UDP-N-acetyl-D-glucosamine >=< Undecaprenyl-diphospho-N-acetylmuramoyl-(N-acetylglucosamine)-L-alanyl-D-glutamyl-meso-2,6-diaminopimeloyl-D-alany (IR02616)
   UDP-N-acetyl-D-glucosamine + Undecaprenyl-diphospho-N-acetylmuramoyl-L-alanyl-D-glutamyl-meso-2,6-diaminopimeloyl-D-alanyl-D-alanine => UDP + H+ + Undecaprenyl-diphospho-N-acetylmuramoyl-(N-acetylglucosamine)-L-alanyl-D-glutamyl-meso-2,6-diaminopimeloyl-D-alanyl-D-alanine  (cytosol)
   Genes: PP1337

249. Undecaprenyl-diphospho-N-acetylmuramoyl-(N-acetylglucosamine)-L-alanyl-D-glutamyl-meso-2,6-diaminopimeloyl-D-alanyl-D-alanine:ammonia ligase (ADP-forming) (IR02617)
   ATP + 2 H+ + NH4+ + Undecaprenyl-diphospho-N-acetylmuramoyl-(N-acetylglucosamine)-L-alanyl-D-glutamyl-meso-2,6-diaminopimeloyl-D-alanyl-D-alanine => ADP + Orthophosphate + Undecaprenyl-diphospho-N-acetylmuramoyl-(N-acetylglucosamine)-L-alanyl-D-glutaminyl-meso-2,6-diaminopimeloyl-D-alanyl-D-alanine  (cytosol)
   Genes: PP5184 or PP5046 or PP5183 or PP5299 or PP4547 or PP3148

250. PPTGS (IR04244)
   Undecaprenyl-diphospho-N-acetylmuramoyl-(N-acetylglucosamine)-L-alanyl-D-glutamyl-meso-2,6-diaminopimeloyl-D-alanyl-D-alanine => H+ + Undecaprenyl diphosphate + Peptidoglycan subunit of Escherichia coli  (cytosol)

251. Undecaprenyl-diphosphate phosphohydrolase (RR03016)
   H2O + Undecaprenyl diphosphate <=> Orthophosphate + H+ + Undecaprenyl phosphate  (cytosol)
   Genes: PP2862

252. UDPMurAc(oyl-L-Ala-D-gamma-Glu-L-Lys-D-Ala-D-Ala):undecaprenyl-phosphate phospho-N-acetylmuramoyl-pentapeptide-transferase (RR03017)
   Undecaprenyl phosphate + UDP-N-acetylmuramoyl-L-alanyl-D-glutamyl-L-lysyl-D-alanyl-D-alanine <=> UMP + Undecaprenyl-diphospho-N-acetylmuramoyl-L-alanyl-D-glutamyl-L-lysyl-D-alanyl-D-alanine  (cytosol)
   Genes: PP1334

253. UDPMurAc(oyl-L-Ala-D-gamma-Glu-L-Lys-D-Ala-D-Ala):undecaprenyl-phosphate phospho-N-acetylmuramoyl-pentapeptide-transferase (RR03018)
   Undecaprenyl phosphate + UDPMurAc(oyl-L-Ala-D-gamma-Glu-L-Lys-D-Ala-D-Ala) <=> UMP + MurAc(oyl-L-Ala-D-gamma-Glu-L-Lys-D-Ala-D-Ala)-diphospho-undecaprenol  (cytosol)
   Genes: PP1334

254. ATP:nucleoside-phosphate phosphotransferase (RR00111)
   ATP + UMP <=> ADP + UDP  (cytosol)
   Genes: PP1771

255. Uridine 5'-monophosphate phosphohydrolase (IR00614)
   H2O + UMP => Orthophosphate + Uridine  (cytosol)
   Genes: PP1414 or PP1620 or PP2531

256. Undecaprenyl-diphospho-N-acetylmuramoyl-L-alanyl-D-glutamyl-L-lysyl-D-alanyl-D-alanine + UDP-N-acetyl-D-glucosamine >=< Undecaprenyl-diphospho-N-acetylmuramoyl-(N-acetylglucosamine)-L-alanyl-D-glutamyl-L-lysyl-D-alanyl-D-alanine + UDP (IR02613)
   UDP-N-acetyl-D-glucosamine + Undecaprenyl-diphospho-N-acetylmuramoyl-L-alanyl-D-glutamyl-L-lysyl-D-alanyl-D-alanine => UDP + H+ + Undecaprenyl-diphospho-N-acetylmuramoyl-(N-acetylglucosamine)-L-alanyl-D-glutamyl-L-lysyl-D-alanyl-D-alanine  (cytosol)
   Genes: PP1337

257. Undecaprenyl-diphospho-N-acetylmuramoyl-(N-acetylglucosamine)-L-alanyl-D-glutamyl-L-lysyl-D-alanyl-D-alanine:ammonia ligase(ADP-forming) (IR02614)
   ATP + NH4+ + Undecaprenyl-diphospho-N-acetylmuramoyl-(N-acetylglucosamine)-L-alanyl-D-glutamyl-L-lysyl-D-alanyl-D-alanine => ADP + Orthophosphate + 2 H+ + Undecaprenyl-diphospho-N-acetylmuramoyl-(N-acetylglucosamine)-L-alanyl-D-glutaminyl-L-lysyl-D-alanyl-D-alanine  (cytosol)
   Genes: PP5184 or PP5046 or PP5183 or PP5299 or PP4547 or PP3148

258. UDP-N-acetylglucosamine acyltransferase (IR04256)
   UDP-N-acetyl-D-glucosamine + R-3-hydroxy-myristoyl-ACP => UDP-3-O-(3-hydroxytetradecanoyl)-N-acetylglucosamine + acyl carrier protein  (cytosol)
   Genes: PP1603

259. UDP-3-O-(3-hydroxytetradecanoyl)-N-acetylglucosamine + H2O >=<UDP-3-O-(3-hydroxytetradecanoyl)-D-glucosamine + Acetate (IR02509)
   H2O + UDP-3-O-(3-hydroxytetradecanoyl)-N-acetylglucosamine => Acetate + UDP-3-O-(3-hydroxytetradecanoyl)-D-glucosamine  (cytosol)
   Genes: PP1343

260. U23GAAT (IR04257)
   UDP-3-O-(3-hydroxytetradecanoyl)-D-glucosamine + R-3-hydroxy-myristoyl-ACP => H+ + UDP-2,3-bis(3-hydroxytetradecanoyl)glucosamine + acyl carrier protein  (cytosol)
   Genes: PP1601

261. UDP-2,3-bis(3-hydroxytetradecanoyl)-beta-D-glucosamine:2,3-bis-(3-hydroxytetradecanoyl)-beta-D-glucosaminyl-1-phosphate (IR02521)
   UDP-2,3-bis(3-hydroxytetradecanoyl)glucosamine + 2,3-Bis(3-hydroxytetradecanoyl)-beta-D-glucosaminyl 1-phosphate => UDP + H+ + 2,3,2',3'-Tetrakis(3-hydroxytetradecanoyl)-D-glucosaminyl-1,6-beta-D-glucosamine 1-phosphate  (cytosol)
   Genes: PP1604

262. ATP:2,3,2',3'-tetrakis(3-hydroxytetradecanoyl)-D-glucosaminyl-beta-D-1,6-glucosaminyl-beta-phosphate 4-O'-phosphotransferase (IR02524)
   ATP + 2,3,2',3'-Tetrakis(3-hydroxytetradecanoyl)-D-glucosaminyl-1,6-beta-D-glucosamine 1-phosphate => ADP + H+ + 2,3,2'3'-Tetrakis(3-hydroxytetradecanoyl)-D-glucosaminyl-1,6-beta-D-glucosamine 1,4'-bisphosphate  (cytosol)
   Genes: PP1900

263. 2,3,2'3'-Tetrakis(3-hydroxytetradecanoyl)-D-glucosaminyl-1,6-beta-D-glucosamine 1,4'-bisphosphate +CMP-3-deoxy-D-manno-octulosonate >=<3-Deoxy-D-manno-octulosonyl-lipid IV(A) + CMP (IR02525)
   CMP-3-deoxy-D-manno-octulosonate + 2,3,2'3'-Tetrakis(3-hydroxytetradecanoyl)-D-glucosaminyl-1,6-beta-D-glucosamine 1,4'-bisphosphate => CMP + H+ + 3-Deoxy-D-manno-octulosonyl-lipid IV(A)  (cytosol)
   Genes: PP4928

264. 3-Deoxy-D-manno-octulosonyl-lipid IV(A) +CMP-3-deoxy-D-manno-octulosonate >=<Di[3-deoxy-D-manno-octulosonyl]-lipid IV(A) + CMP (IR02623)
   CMP-3-deoxy-D-manno-octulosonate + 3-Deoxy-D-manno-octulosonyl-lipid IV(A) => CMP + H+ + Di[3-deoxy-D-manno-octulosonyl]-lipid IV(A)  (cytosol)
   Genes: PP4928

265. UDP-2,3-bis(3-hydroxytetradecanoyl)glucosamine diphosphatase (IR02494)
   H2O + UDP-2,3-bis(3-hydroxytetradecanoyl)glucosamine => 2 H+ + UMP + 2,3-Bis(3-hydroxytetradecanoyl)-beta-D-glucosaminyl 1-phosphate  (cytosol)
   Genes: PP2902

266. 3-Carboxy-3-hydroxy-4-methylpentanoate3-methyl-2-oxobutanoate-lyase (CoA-acetylating) (R) (IR05143)
   H2O + Acetyl-CoA + 3-Methyl-2-oxobutanoate => CoA + H+ + 2-Isopropylmalate  (cytosol)
   Genes: PP1025

267. 2-Isopropylmalate hydro-lyase (RR02222)
   2-Isopropylmalate <=> H2O + 2-Isopropylmaleate  (cytosol)
   Genes: PP1986 and PP1985

268. 3-Isopropylmalate hydro-lyase (RR02244)
   3-Isopropylmalate <=> H2O + 2-Isopropylmaleate  (cytosol)
   Genes: PP1986 and PP1985

269. L-Malate glyoxylate-lyase (CoA-acetylating) (R) (IR04615)
   H2O + Acetyl-CoA + Glyoxylate => CoA + H+ + (S)-Malate  (cytosol)
   Genes: PP0356

270. (S)-Malate:NAD+ oxidoreductase (RR00179)
   NAD+ + (S)-Malate <=> NADH + Oxaloacetate + H+  (cytosol)
   Genes: PP3591 or PP0654

271. Oxaloacetate carboxy-lyase (IR03535)
   Oxaloacetate + H+ => CO2 + Pyruvate  (cytosol)
   Genes: PP5346 or PP1505

272. ATP:pyruvate,water phosphotransferase (IR03520)
   H2O + ATP + Pyruvate => Orthophosphate + AMP + Phosphoenolpyruvate + 2 H+  (cytosol)
   Genes: PP2082

273. Phosphoenolpyruvate:3-phosphoshikimate5-O-(1-carboxyvinyl)-transferase (RR01999)
   Phosphoenolpyruvate + Shikimate 3-phosphate <=> Orthophosphate + 5-O-(1-Carboxyvinyl)-3-phosphoshikimate  (cytosol)
   Genes: PP1770

274. 5-O-(1-Carboxyvinyl)-3-phosphoshikimate phosphate-lyase (IR00945)
   5-O-(1-Carboxyvinyl)-3-phosphoshikimate => Orthophosphate + Chorismate  (cytosol)
   Genes: PP1830

275. Chorismate:L-glutamine amido-ligase (IR00947)
   L-Glutamine + Chorismate => L-Glutamate + 4-amino-4-deoxychorismate  (cytosol)
   Genes: PP2329

276. 4-amino-4-deoxychorismate pyruvate-lyase (IR02961)
   4-amino-4-deoxychorismate => Pyruvate + H+ + 4-Aminobenzoate  (cytosol)
   Genes: PP1917

277. L-Cysteine L-homocysteine-lyase (deaminating) (R) (IR04850)
   Pyruvate + Hydrogen sulfide + NH4+ => H2O + L-Cysteine  (cytosol)
   Genes: PP4594

278. 1-Deoxy-D-xylulose-5-phosphate pyruvate-lyase (carboxylating) (IR03023)
   Pyruvate + H+ + D-Glyceraldehyde 3-phosphate => CO2 + 1-Deoxy-D-xylulose 5-phosphate  (cytosol)
   Genes: PP0527

279. 1-Deoxy-D-xylulose-5-phosphate isomeroreductase (R) (IR07449)
   NADPH + H+ + 1-Deoxy-D-xylulose 5-phosphate => NADP+ + 2-C-Methyl-D-erythritol 4-phosphate  (cytosol)
   Genes: PP1597

280. CTP: 2-C-Methyl-D-erythritol 4-phosphate cytidylyltransferase (IR03021)
   CTP + H+ + 2-C-Methyl-D-erythritol 4-phosphate => Pyrophosphate + 4-(Cytidine 5'-diphospho)-2-C-methyl-D-erythritol  (cytosol)
   Genes: PP1614

281. ATP: 4-(Cytidine 5'-diphospho)-2-C-methyl-D-erythritol2-phosphotransferase (IR03022)
   ATP + 4-(Cytidine 5'-diphospho)-2-C-methyl-D-erythritol => ADP + H+ + 2-Phospho-4-(cytidine 5'-diphospho)-2-C-methyl-D-erythritol  (cytosol)
   Genes: PP0723

282. 2-Phospho-4-(cytidine 5'-diphospho)-2-C-methyl-D-erythritolCMP-lyase (cyclizing) (IR03024)
   2-Phospho-4-(cytidine 5'-diphospho)-2-C-methyl-D-erythritol => CMP + 2-C-Methyl-D-erythritol 2,4-cyclodiphosphate  (cytosol)
   Genes: PP1618

283. 2-C-Methyl-D-erythritol 2,4-cyclodiphosphate + 2 H+ >=<1-Hydroxy-2-methyl-2-butenyl 4-diphosphate + H2O (IR03226)
   H+ + 2-C-Methyl-D-erythritol 2,4-cyclodiphosphate => H2O + 1-Hydroxy-2-methyl-2-butenyl 4-diphosphate  (cytosol)
   Genes: PP0853

284. 1-Hydroxy-2-methyl-2-butenyl 4-diphosphate + 2 H+ >=<Isopentenyl diphosphate + H2O (IR03227)
   NADH + H+ + 1-Hydroxy-2-methyl-2-butenyl 4-diphosphate => H2O + NAD+ + Isopentenyl diphosphate  (cytosol)
   Genes: PP0606

285. Isopentenyl-diphosphate delta3-delta2-isomerase (RR03582)
   Isopentenyl diphosphate <=> Dimethylallyl diphosphate  (cytosol)

286. Dimethylallyl-diphosphate:isopentenyl-diphosphatedimethylallyltranstransferase (IR00904)
   Isopentenyl diphosphate + Dimethylallyl diphosphate => Pyrophosphate + Geranyl diphosphate  (cytosol)
   Genes: PP0528

287. Geranyl-diphosphate:isopentenyl-diphosphate geranyltrans-transferase (IR01104)
   Isopentenyl diphosphate + Geranyl diphosphate => Pyrophosphate + trans,trans-Farnesyl diphosphate  (cytosol)
   Genes: PP0528

288. Farnesyl diphosphate:Isopentenyl diphosphate farnesyl transferase (IR09745)
   3 H+ + Isopentenyl diphosphate + trans,trans-Farnesyl diphosphate => Pyrophosphate + trans,trans,cis-Geranylgeranyl diphosphate  (cytosol)
   Genes: PP1595

289. di-trans,poly-cis-Decaprenyl-diphosphate:isopentenyl-diphosphateundecaprenylcistransferase (IR03420)
   7 Isopentenyl diphosphate + trans,trans,cis-Geranylgeranyl diphosphate => 7 Pyrophosphate + di-trans,poly-cis-Undecaprenyl diphosphate  (cytosol)
   Genes: PP1595

290. 2-Amino-4-hydroxy-6-hydroxymethyl-7,8-dihydropteridine:4-aminobenzoate2-amino-4-hydroxydihydropteridine-6-methenyltransferase (IR01734)
   4-Aminobenzoate + 2-Amino-4-hydroxy-6-hydroxymethyl-7,8-dihydropteridine => H2O + Dihydropteroate  (cytosol)
   Genes: PP4717

291. 2-Amino-4-hydroxy-6-hydroxymethyl-7,8-dihydropteridine-diphosphate:4-aminobenzoate2-amino-4-hydroxydihydropteridine-6-methenyltransferase (IR01735)
   4-Aminobenzoate + 2-Amino-7,8-dihydro-4-hydroxy-6-(diphosphooxymethyl)pteridine => Pyrophosphate + Dihydropteroate  (cytosol)
   Genes: PP4717

292. Chorismate pyruvatemutase (IR00946)
   Chorismate => Prephenate  (cytosol)
   Genes: PP1770 and PP1769